Organism: Corynebacterium diphtheriae NCTC 13129
Source: RegPrecise 3
Regulator type: RNA regulatory element
Size: 1 genes in 1 operons
Method: comparative genomics reconstruction; positions are relative to the first gene's start codon

Regulated operons:
- ykoY. Element: GACTGTAGTTGGAGG... at -195 (score 49.9). Genes: ykoY (DIP1460): Membrane protein TerC, possibly involved in tellurium resistance.

Regulon: yybP-ykoY regulon
Regulator family: RF00080
Regulog: yybP-ykoY - Corynebacteriaceae
